Reaction: H2O + Glyceraldehyde + 2 Methyl viologen <-> 2 H+ + Glycerate + 2 Reduced methyl viologen (SABIO-RK)
MetaNetX Reaction: MNXR131008

Pyrococcus furiosus: aldehyde ferredoxin oxidoreductase (EC 1.2.7.5), aor (Q51739). Source: The novel tungsten-iron-sulfur protein of the hyperthermophilic archaebacterium, Pyrococcus furiosus, is an aldehyde ferredoxin oxidoreductase. Evidence for its participation in a unique glycolytic pathway (PMID 1907273).
  Glyceraldehyde + Methyl viologen + H2O => Glycerate + H+ + Reduced methyl viologen; rate law Michaelis-Menten; pH 8.4, 65 °C; Km(Glyceraldehyde) 0.001 M, Vmax 0.000175 mol s^-1 g^-1, concentration(Glyceraldehyde) 0.00012 to 0.001 M, concentration(Methyl viologen) 0.005 M